FCGR2C: innate immunity interactions
Curated in InnateDB. Organism: Homo sapiens.

PLCG1 interacts with FCGR2C (physical association). peptide array, PMID 17474147